succinate to cytochrome bo oxidase electron transfer

Source: MetaCyc pathway diagram

Processes:
1. O2 + 5 H+ + 2 UQH2 [plasma membrane] => 2 UQ [plasma membrane] + 2 H2O + 5 H+ [outer membrane-bounded periplasmic space]
   catalysed by: cytochrome bo3 ubiquinol oxidase (CyoA, CyoD, CyoC, CyoB) (needs or is activated by ferroheme b [plasma membrane], heme o [plasma membrane], Cu2+ [plasma membrane], a phospholipid [plasma membrane]) (inhibited by hydroxylamine [plasma membrane], Co2+ [plasma membrane], 2-n-heptyl-4-hydroxyquinoline-N-oxide [plasma membrane], hydrogen sulfide [plasma membrane], N,N-Dimethylformamide [plasma membrane], potassium cyanide [plasma membrane], piericidin A [plasma membrane], Zn2+ [plasma membrane], azide [plasma membrane], formamide [plasma membrane], Cd2+ [plasma membrane], N,N-dimethylacetamide [plasma membrane])
2. succinate + UQ => fumarate + UQH2
   catalysed by: SQR (SdhA, SdhC, SdhD, SdhB) (needs or is activated by a [2Fe-2S] iron-sulfur cluster, ferroheme b, FAD, a [3Fe-4S] iron-sulfur cluster, a [4Fe-4S] iron-sulfur cluster) (inhibited by menaquinone-1, a 2-alkyl-dinitrophenol derivative, malonate, pentachlorophenol, carboxin); SQR (QPS1, CybS, succinate dehydrogenase [ubiquinone] flavoprotein subunit, succinate dehydrogenase [ubiquinone] iron-sulfur subunit); succinate dehydrogenase (inhibited by formate, maleate, methylsuccinate, hydrogencarbonate, glycolate, glyoxylate, oxaloacetate, chlorosuccinate, malonate, acetoacetate); succinate dehydrogenase complex (complex II subunit 2, complex II subunit 5, complex II subunit 3, complex II subunit 6, complex II subunit 4, complex II subunit 7, complex II subunit 8, complex II subunit 1) (needs or is activated by ATP [mitochondrial membrane part], UQH2 [mitochondrial membrane part]) (inhibited by thenoyl trifluoro acetone [mitochondrial membrane part], oxaloacetate [mitochondrial membrane part]); SDH (succinate dehydrogenase membrane anchor subunit, succinate dehydrogenase iron-sulfur protein subunit, succinate dehydrogenase flavoprotein, succinate dehydrogenase cytochrome b)

Identifier: PWY0-1329
